TOM1 (SGD:S000002865)
Organism: Saccharomyces cerevisiae S288C
Type: Gene Ontology causal activity model

Annotated activities:
- TOM1 acts in protein ubiquitination [direct assay: PMID 19578373]
- TOM1 acts in endonucleolytic cleavage in ITS1 to separate SSU-rRNA from 5.8S rRNA and LSU-rRNA from tricistronic rRNA transcript (SSU-rRNA, 5.8S rRNA, LSU-rRNA) [mutant phenotype: PMID 11238398]
- TOM1 acts in endonucleolytic cleavage to generate mature 5'-end of SSU-rRNA from (SSU-rRNA, 5.8S rRNA, LSU-rRNA) [mutant phenotype: PMID 11238398]
- TOM1 acts in endonucleolytic cleavage in 5'-ETS of tricistronic rRNA transcript (SSU-rRNA, 5.8S rRNA, LSU-rRNA) [mutant phenotype: PMID 11238398]
- TOM1 acts in nucleocytoplasmic transport [mutant phenotype: PMID 10395901]
- TOM1 acts in nucleus organization [mutant phenotype: PMID 10395901]
- TOM1 acts in cleavage in ITS2 between 5.8S rRNA and LSU-rRNA of tricistronic rRNA transcript (SSU-rRNA, 5.8S rRNA, LSU-rRNA) [mutant phenotype: PMID 11238398]
- TOM1 acts in mitotic cell cycle [mutant phenotype: PMID 10395901]
- TOM1 acts in regulation of cell size [high throughput mutant phenotypic: PMID 12089449]
- TOM1 acts in ubiquitin-dependent protein catabolic process [mutant phenotype: PMID 23129771]
- TOM1 has ubiquitin-protein transferase activity [direct assay: PMID 19578373]
Other statements:
- TOM1 (located in nucleolus) [high throughput direct assay: PMID 14562095]
- TOM1 (located in nucleus) [high throughput direct assay: PMID 14562095]